6-deoxoteasterone,[reduced NADPH-hemoprotein reductase]:oxygen 3-oxidoreductase
KEGG reaction R12965

Equation:
6-Deoxoteasterone + [Reduced NADPH---hemoprotein reductase] + Oxygen <=> 3-Dehydro-6-deoxoteasterone + [Oxidized NADPH---hemoprotein reductase] + 2 H2O

Compounds:
  H2O (C00001, H2O)
  Oxygen (C00007, O2)
  [Reduced NADPH---hemoprotein reductase] (C03024)
  [Oxidized NADPH---hemoprotein reductase] (C03161)
  6-Deoxoteasterone (C15799, C28H50O3)
  3-Dehydro-6-deoxoteasterone (C15800, C28H48O3)

Substrate-product pairs:
  6-Deoxoteasterone / 3-Dehydro-6-deoxoteasterone (RC00144)

Pathways:
  Brassinosteroid biosynthesis (map00905)
  Metabolic pathways (map01100)
  Biosynthesis of secondary metabolites (map01110)

Enzymes:
  3beta,22alpha-dihydroxysteroid 3-dehydrogenase (EC 1.14.19.79)

Orthologs:
  3beta,22alpha-dihydroxysteroid 3-dehydrogenase (CYP90A1, CPD, K09588): Arabidopsis CPD

Cross-references:
  RHEA: 69986
